EC 2.3.1.46: homoserine O-succinyltransferase (BRENDA) (part 2 of 2)
Reaction: succinyl-CoA + L-homoserine = CoA + O-succinyl-L-homoserine

Protein in Geobacillus kaustophilus: KCTC 3397 [Mordukhova 2008]
Natural substrates and products in Geobacillus kaustophilus: succinyl-CoA + L-homoserine -> CoA + O-succinyl-L-homoserine [Mordukhova 2008]
Specific activity in Geobacillus kaustophilus: 700 µmol/min/mg (histidine-tagged enzyme, 50 mM potassium-phosphate buffer, pH 7.5, 40°C, about 3.5times higher activity as at 25°C) [Mordukhova 2008]
Function in Geobacillus kaustophilus: metabolism (first enzyme in the methionine biosynthesis pathway) [Mordukhova 2008]
Variants in Geobacillus kaustophilus: the recombinant Geobacillus kaustophilus enzyme stimulates Escherichia coli growth at 44°C (20% faster than control) but inhibits growth by 20% at 37°C compared to the wild-type, between 30-42°C growth is inhibited by about 10%, at 43°C growth is equal to the Escherichia coli wild-type enzyme [Mordukhova 2008]
pH range in Geobacillus kaustophilus: 5.4-7.5 (25°C, histidine-tagged enzyme, 0-50 mM acetic acid: 0 mM = pH 7.5, 10 mM = 7.0, 20 mM = 6.6, 30 mM = 6.2, 40 mM = 5.8, 50 mM = 5.4, the recombinant enzyme shows reduced activity at 25°C without great change at about 200 micromol/min/mg protein, about 3.5times higher activity at 40°C) [Mordukhova 2008]
Temperature range in Geobacillus kaustophilus: 40-58 °C (pH 7.5, the recombinant enzyme shows a decrease in activity with temperature but still activity at 58°C at about 180 microM/min/mg protein) [Mordukhova 2008]
Thermal stability in Geobacillus kaustophilus: recombinant enzyme shows high transition temperature of 67.68°C [Mordukhova 2008]
Cloning in Geobacillus kaustophilus: Geobacillus kaustophilus gene is transferred into Escherichia coli JW3973 [Mordukhova 2008]
Purification in Geobacillus kaustophilus: transformed Escherichia coli cells are lysed with 0.5 mg/ml lysozyme-1 mM phenylmethylsulfonyl fluoride-DNase I and sonicated, centrifuged, supernatants purified with Ni-nitrilo-triacetic acid agarose, gravity filtration of unbound protein, elution with 50 mM Tris-HCl, pH 7.5, NaCl, and imidazole, dialysis with potassium-phosphate buffer, pH 7.6 [Mordukhova 2008]
Names used in Geobacillus kaustophilus: homoserine O-succinyltransferase [Mordukhova 2008]; MetA protein [Mordukhova 2008]

Protein in Bacillus cereus: metAA (Q72X44) [Zubieta 2007]
Subunits in Bacillus cereus: dimer [Zubieta 2007]
Molecular weight in Bacillus cereus: 70000 Da (gel filtration) [Zubieta 2007]
Crystal structure in Bacillus cereus: crystal structure of HTS from Bacillus cereus is determined to 2.4 A resolution. HTS is a single-domain protein with a Rossmann fold topology. The core of the protein is a parallel beta-sheet sandwiched by alpha-helices. HTS is composed of 11 beta-strands, 7 alpha-helices, and four 310-helices [Zubieta 2007]
Cloning in Bacillus cereus: expressed in Escherichia coli [Zubieta 2007]
Names used in Bacillus cereus: homoserine O-succinyltransferase [Zubieta 2007]; HTS [Zubieta 2007]

Protein in Salmonella enterica subsp. enterica serovar Typhimurium: metA gene [Mares 1992]
Natural substrates and products in Salmonella enterica subsp. enterica serovar Typhimurium: succinyl-CoA + L-homoserine -> CoA + O-succinyl-L-homoserine [Mares 1992]
Inhibitors (-) in Salmonella enterica subsp. enterica serovar Typhimurium: D-methionine (slight feed-back inhibition) [Mares 1992]; L-methionine (feed-back inhibition) [Mares 1992]
Cloning in Salmonella enterica subsp. enterica serovar Typhimurium: metA gene, expression in Escherichia coli auxotrophic strains as lacZ fusion proteins [Mares 1992]

Protein in Escherichia coli W3110 / ATCC 27325: gene metA [Usuda 2005]
Natural substrates and products in Escherichia coli W3110 / ATCC 27325: the enzyme is important in regulation of Met biosynthesis and metabolism, metA expression is regulated by the methionine repressor metJ, MetJ and MetA enzyme mutations lead to pathway deregulation and excess methionine production and excretion from the cell, overview [Usuda 2005]; succinyl-CoA + L-homoserine -> CoA + O-succinyl-L-homoserine (a step in biosynthesis and regulation of methionine, overview) [Usuda 2005]
Substrates and products in Escherichia coli W3110 / ATCC 27325: succinyl-CoA + L-homoserine -> CoA + O-succinyl-L-homoserine [Usuda 2005]

Protein in Geobacillus kaustophilus KCTC 3397: KCTC 3397 [Mordukhova 2008]
Natural substrates and products in Geobacillus kaustophilus KCTC 3397: succinyl-CoA + L-homoserine -> CoA + O-succinyl-L-homoserine [Mordukhova 2008]

References:
[Mares 1992] Mares, R.; Urbanowski, M.L.; Stauffer, G.V. Regulation of the Salmonella typhimurium metA gene by the metR protein and homocysteine (1992), J. Bacteriol., 174, 390-397.
[Usuda 2005] Usuda, Y.; Kurahashi, O. Effects of deregulation of methionine biosynthesis on methionine excretion in Escherichia coli (2005), Appl. Environ. Microbiol., 71, 3228-3234.
[Zubieta 2007] Zubieta, C.; Krishna, S.S.; McMullan, D.; Miller, M.D.; Abdubek, P.; Agarwalla, S.; Ambing, E.; Astakhova, T.; Axelrod, H.L.; Carlton, D.; Chiu, H.; Clayton, T.; Deller, M.; DiDonato, M.; Duan, L.; Elsliger, M.; Grzechnik, S.K.; Hale, J.; Hampton, E.; Han, G.W.; Haugen, J.; Jaroszewski, L.; Jin, K.K.; Klock, H.E.; Knuth, M.W.; Koesema, E.; Kumar, A.; Marciano, D.; Morse, A.T.; Nigoghossian, E.; Oommachen, S.; Reyes, R.; Rife, C.L.; van den Bedem, H.; Weekes, D.; White, A.; Xu, Q.; Hodgson, K.O.; Wooley, J.; Deacon, A.M.; Godzik, A.; Lesley, S.A.; Wilson, I.A. Crystal structure of homoserine O-succinyltransferase from Bacillus cereus at 2.4.ANG. resolution (2007), Proteins Struct. Funct. Bioinform., 68, 999-1005.
[Mordukhova 2008] Mordukhova, E.A.; Lee, H.S.; Pan, J.G. Improved thermostability and acetic acid tolerance of Escherichia coli via directed evolution of homoserine o-succinyltransferase (2008), Appl. Environ. Microbiol., 74, 7660-7668.